Ortholog: phosphatidylinositol phospholipase C, eta
KEGG ortholog K19006
Symbol: PLCH
EC: 3.1.4.11

[Reactions catalysed]
1-Phosphatidyl-D-myo-inositol + H2O <=> Inositol 1-phosphate + 1,2-Diacyl-sn-glycerol (R03332)
1-Phosphatidyl-D-myo-inositol 4,5-bisphosphate + H2O <=> D-myo-Inositol 1,4,5-trisphosphate + 1,2-Diacyl-sn-glycerol (R03435)
1-Phosphatidyl-1D-myo-inositol 4-phosphate + H2O <=> 1D-myo-Inositol 1,4-bisphosphate + 1,2-Diacyl-sn-glycerol (R10952)

[Pathways]
Inositol phosphate metabolism (map00562)
Metabolic pathways (map01100)

[Diseases]
Holoprosencephaly (H00267)

[Functional classification]
KEGG Orthology (KO) > Brite Hierarchies > Protein families: genetic information processing > Membrane trafficking
Enzymes > 3. Hydrolases > 3.1  Acting on ester bonds > 3.1.4  Phosphoric-diester hydrolases > 3.1.4.11  phosphoinositide phospholipase C
Membrane trafficking > Exocytosis > Calcium ion-dependent exocytosis > Phospholipases
Membrane trafficking > Endocytosis > Macropinocytosis > Phospholipase C

[Genes in model organisms]
Homo sapiens (human): PLCH1, PLCH2
Mus musculus (house mouse): Plch1, Plch2
Rattus norvegicus (rat): Plch1, Plch2
Danio rerio (zebrafish): plch2a, plch2b, plch1

[Cross-references]
GO: 0004435

[References]
Hwang JI et al. Molecular cloning and characterization of a novel phospholipase C, PLC-eta. Biochem J 389:181-6 (2005) doi:10.1042/BJ20041677
Zhou Y et al. Molecular cloning and characterization of PLC-eta2. Biochem J 391:667-76 (2005) doi:10.1042/BJ20050839
